A biosynthetic gene cluster
Organism: Streptomyces coeruleorubidus (NCBI taxon 116188)
Biosynthetic class: NRPS, Type I
Locus: HM855229.1
Annotation: completeness unknown, quality questionable.

Genes, in cluster order
- pacA (ADN26237.1): hypothetical protein
- pacB (ADN26238.1): hypothetical protein
- pacC (ADN26239.1): major facilitator transporter. predicted role: transport
- pacD (ADN26240.1): condensation superfamily. predicted role: biosynthetic, additional; domains Condensation
- pacE (ADN26241.1): PLP-dependent aminotransferase. predicted role: biosynthetic, additional; domain order Aminotran_3
- pacF (ADN26242.1): Fe(II)/ 2-oxoglutarate-dependent oxygenase. predicted role: biosynthetic, additional; domain order TauD
- pacG (ADN26243.1): hypothetical protein
- pacH (ADN26244.1): thiolation domain. predicted role: biosynthetic, additional; domain order PP-binding
- pacI (ADN26245.1): condensation superfamily. predicted role: biosynthetic, additional; domain order Condensation_LCL
- pacJ (ADN26246.1): MbtH domain-containing protein. predicted role: biosynthetic, additional
- pacK (ADN26247.1): FAD-dependent oxidoreductase. predicted role: biosynthetic, additional
- pacL (ADN26248.1): peptide synthetase. predicted role: biosynthetic; domain order AMP-binding - PCP
- pacM (ADN26249.1): putative cupin_2 domain-containing isomerase
- pacN (ADN26250.1): peptide synthetase. predicted role: biosynthetic, additional; domain order Condensation_LCL - ACP
- pacO (ADN26251.1): ATP-dependent adenylase. predicted role: biosynthetic, additional; domain order AMP-binding
- pacP (ADN26252.1): peptide synthetase. predicted role: biosynthetic; domain order AMP-binding - PCP - Thioesterase
- pacQ (ADN26253.1): argininosuccinate lyase. predicted role: biosynthetic, additional
- pacR (ADN26254.1): putative kinase
- pacS (ADN26255.1): fusion protein containing a PLP-dependent cysteine synthase and an argininosuccinate lyase. predicted role: biosynthetic, additional; domains PALP, ATP-grasp_3, Dala_Dala_lig_C
- pacT (ADN26256.1): PLP-dependent threonine aldolase. domain order Beta_elim_lyase
- pacU (ADN26257.1): ATP-dependent adenylase. predicted role: biosynthetic, additional; domain order AMP-binding
- pacV (ADN26258.1): SAM-dependent methyltransferase

References: PMID 20826445

This cluster makes pacidamycin 1, pacidamycin 2, pacidamycin 3, pacidamycin 4 and 4 more (MIBiG BGC0000951).

Compounds
- pacidamycin 1: C41H50N10O12, 874.3610 Da; SMILES O[C@@H]([C@H](N1C(NC(C=C1)=O)=O)O/2)CC2=C\NC([C@@H](NC([C@H](C)NC(N[C@@H](CC3=CNC4=C3C=CC=C4)C(O)=O)=O)=O)[C@@H](N(C)C([C@H](CC5=CC=CC(O)=C5)NC([C@@H](N)C)=O)=O)C)=O; bioactivity: antibacterial
- pacidamycin 2: C39H49N9O12, 835.3501 Da; SMILES C[C@H](N)C(=O)N[C@@H](CC1=CC=CC(O)=C1)C(=O)N(C)[C@@H](C)[C@H](NC(=O)[C@H](C)NC(=O)N[C@@H](CC1=CC=CC=C1)C(O)=O)C(=O)N\C=C1\C[C@@H](O)[C@@H](O1)N1C=CC(=O)NC1=O; bioactivity: antibacterial
- pacidamycin 3: C39H49N9O13, 851.3450 Da; SMILES C[C@H](N)C(=O)N[C@@H](CC1=CC=CC(O)=C1)C(=O)N(C)[C@@H](C)[C@H](NC(=O)[C@H](C)NC(=O)N[C@@H](CC1=CC=CC(O)=C1)C(O)=O)C(=O)N\C=C1\C[C@@H](O)[C@@H](O1)N1C=CC(=O)NC1=O; bioactivity: antibacterial
- pacidamycin 4: C38H45N9O11, 803.3239 Da; SMILES O[C@@H]([C@H](N1C(NC(C=C1)=O)=O)O/2)CC2=C\NC([C@@H](NC([C@H](C)NC(N[C@@H](CC3=CNC4=C3C=CC=C4)C(O)=O)=O)=O)[C@@H](N(C)C([C@H](CC5=CC=CC(O)=C5)N)=O)C)=O; bioactivity: antibacterial
- pacidamycin 5: C36H44N8O11, 764.3130 Da; SMILES O[C@@H]([C@H](N1C(NC(C=C1)=O)=O)O/2)CC2=C\NC([C@@H](NC([C@H](C)NC(N[C@@H](CC3=CC=CC=C3)C(O)=O)=O)=O)[C@@H](N(C)C([C@H](CC4=CC=CC(O)=C4)N)=O)C)=O; bioactivity: antibacterial
- pacidamycin 6: C40H48N10O12, 860.3453 Da; SMILES O[C@@H]([C@H](N1C(NC(C=C1)=O)=O)O/2)CC2=C\NC([C@@H](NC([C@H](C)NC(N[C@@H](CC3=CNC4=C3C=CC=C4)C(O)=O)=O)=O)[C@@H](N(C)C([C@H](CC5=CC=CC(O)=C5)NC(CN)=O)=O)C)=O; bioactivity: antibacterial
- pacidamycin 7: C38H47N9O12, 821.3344 Da; SMILES O[C@@H]([C@H](N1C(NC(C=C1)=O)=O)O/2)CC2=C\NC([C@@H](NC([C@H](C)NC(N[C@@H](CC3=CC=CC=C3)C(O)=O)=O)=O)[C@@H](N(C)C([C@H](CC4=CC=CC(O)=C4)NC(CN)=O)=O)C)=O; bioactivity: antibacterial
- pacidamycin D: C32H41N9O10, 711.2976 Da; SMILES CC(N)C(=O)N(C)C(C)C(NC(=O)C(C)NC(=O)NC(CC1=CNC2=C1C=CC=C2)C(O)=O)C(=O)N\C=C1\CC(O)C(O1)N1C=CC(=O)NC1=O; bioactivity: antibacterial; database ids npatlas:NPA013130, pubchem:56590296, chemspider:28529549